Organism: Homo sapiens

Complexes listed under this subunit:
1. Sec61-Sec62-Sec63 complex: [this subunit], SEC62, SEC63 [Compleat; PMID 10799540]
2. SEC61 protein-conducting channel complex, SEC1A1 variant: SEC61G, [this subunit], SEC61A1 [ComplexPortal, PDB; PMID 35940906, 14755292; PDB:8do0, PDB:8do1, PDB:8dnv, PDB:8do2, PDB:8dnx, PDB:9d6l, PDB:8do3, PDB:8dny]

Subunit: SEC61B